MNXR205317: reaction in the MetaNetX namespace

Reaction: 3,7,24Thca Coenzyme A (MNXM1581424) [side 1] = 3,7,24Thca Coenzyme A (MNXM1581424) [side 2]
Mass and charge balanced. Transport between compartments.
Compounds:
- 3,7,24Thca Coenzyme A (MNXM1581424; vmhM:M00743), C48H80N7O20P3S, charge 0, SMILES CC(C(=O)SCCNC(=O)CCNC(=O)[C@H](O)C(C)(C)COP(=O)(O)OP(=O)(O)OC[C@H]1O[C@@H](N2C=NC3=C2N=CN=C3N)[C@H](O)[C@@H]1OP(=O)(O)O)C(O)CC[C@@H](C)[C@H]1CC[C@H]2[C@@H]3[C@H](O)C[C@@H]4C[C@H](O)CC[C@]4(C)[C@H]3CC[C@]12C

The same reaction in each source database:
- VMH HMR_1759: 3,7,24Thca Coenzyme A [cytosol] => 3,7,24Thca Coenzyme A [peroxisome]
